Reaction: L-alanyl-D-glutamate epimerase
KEGG reaction R10938

Equation:
L-Alanyl-D-glutamate <=> L-Alanyl-L-glutamate

Compounds:
L-Alanyl-D-glutamate (C20957, C8H14N2O5)
L-Alanyl-L-glutamate (C20958, C8H14N2O5)

Substrate-product pairs:
L-Alanyl-D-glutamate / L-Alanyl-L-glutamate (RC03309)

Enzymes:
L-Ala-D/L-Glu epimerase (EC 5.1.1.20)

Orthologs:
L-Ala-D/L-Glu epimerase / N-acetyl-D-glutamate racemase (ycjG, ykfB, K19802): E. coli ycjG
